Pathway figure: Riboflavin metabolic pathway
Paper: Comparative metabolomics combined with genome sequencing provides insights into novel wolfberry-specific metabolites and their formation mechanisms. Qiyuan Long, et al. Front Plant Sci. 2024;15(NA). PMC11082402, F5
Candidate Homo sapiens genes, from OCR of the figure and alias matching: BLVRB, RFK, FLAD1

Caption: Riboflavin metabolic pathway. The heatmap shows the accumulation of metabolites and the copy number of genes among the seven species. Left corner there is a scale bar. The circles represent the accumulation levels of metabolites, and the data are represented by the average values of three biological replicates and normalized with z score standardization. Shades from blue to red represent increasing metabolite levels. The rectangular heatmap represents the copy numbers of genes, with green representing a high copy number and white representing a low copy number. The rectangle box indicates the key enzyme, and the abbreviation: RIB5, riboflavin synthase; BLVRB, biliverdin reductase/flavin reductase; hpaC, flavin reductase (NADH); fre, NAD(P)H-flavin reductase; PHO, acid phosphatase; FHY1, FMN hydrolase/5-amino-6-(5-phospho-D-ribitylamino) uracil phosphatase; RFK, riboflavin kinase; FLAD1, FAD synthetase; ENPP1_3, ectonucleotide pyrophosphatase/phosphodiesterase family member 1/3; NUDT23, ADP-ribose/FAD diphosphatase. Wo, M, R, Wh, S, G and T represent wolfberry, maize, rice, wheat, soybean, grape and tomato, respectively
